Organism: Mycobacterium smegmatis str. MC2 155
Source: RegPrecise 3
Regulator type: Transcription factor
Regulation mode: repressor
Size: 3 genes in 2 operons
Method: comparative genomics reconstruction; positions are relative to the first gene's start codon

Regulated operons:
Operon mntH-PF05908
  Site: GATTTCGGCTAACCTAACTT at -53 (score 6.8)
  mntH (MSMEG_5589): Manganese transport protein MntH
  PF05908 (MSMEG_5591): Protein of unknown function DUF867
Operon COG2119
  Site: AGTATCGGTTACCCGAACAT at -311 (score 4.9)
  COG2119 (MSMEG_5329): Predicted manganese transporter, COG2119 family

Regulon: MntR regulon
Biological process: Manganese homeostasis
Effector: Manganese ion, (Mn2+)
Regulator family: DtxR
Regulator locus tag: MSMEG_2652
Regulog: MntR - Mycobacteriaceae
